ABLIM2 (actin binding LIM protein family, member 2)
Signalling relations curated in SPIKE. Organism: Homo sapiens.

- Interacts with: SREBF2 (Y2H) [PMID 20936779]